Reaction: 3-beta-D-galactosyl-sn-glycerol + H2O = D-Galactose + glycerol
Mass and charge balanced.
Compounds:
- 3-beta-D-galactosyl-sn-glycerol (MNXM1105770; chebi:15754), C9H18O8, charge 0, SMILES OC[C@@H](O)CO[C@@H]1O[C@H](CO)[C@H](O)[C@H](O)[C@H]1O
- H2O (WATER; mnx:WATER), H2O, charge 0, SMILES [H]O[H]
- D-Galactose (MNXM1364488; biggM:gal), C6H12O6, charge 0, SMILES OC[C@H]1O[C@H](O)[C@H](O)[C@@H](O)[C@H]1O
- glycerol (MNXM89612; chebi:17754), C3H8O3, charge 0, SMILES OCC(O)CO

The same reaction in each source database:
- BiGG: D-Galactose + Glycerol = H2O H2O + Galactosylglycerol

Names: Galactosylglycerol galactohydrolase Galactose metabolism; alpha-galactosidase; beta-galactosidase
EC numbers: 3.2.1.22 (alpha-galactosidase); 3.2.1.23 (beta-galactosidase)
Source identifiers: BiGG r0627
MetaNetX MNXR198555
